an N-acyl-15-methylhexadecasphinganine + 2 Fe(II)-[cytochrome b5] + O2 + 2 H(+) = an N-acyl-4-hydroxy-15-methylhexadecasphinganine + 2 Fe(III)-[cytochrome b5] + H2O
Rhea reaction RHEA:81475

Left side:
- an N-acyl-15-methylhexadecasphinganine [N-acyl-15-methylhexadecasphinganine]: CHEBI:70845; formula C18H36NO3R, charge 0; SMILES *C(=O)N[C@@H](CO)[C@H](O)CCCCCCCCCCCC(C)C
- O2 [dioxygen]: CHEBI:15379; formula O2, charge 0; SMILES O=O
- 2 x Fe(II)-[cytochrome b5]: GENERIC:10438; reactive part Fe(2+) (CHEBI:29033)
- 2 x H(+) [hydron]: CHEBI:15378; formula H, charge 1; SMILES [H+]
Right side:
- an N-acyl-4-hydroxy-15-methylhexadecasphinganine [N-acyl-15-methylhexadecaphytosphingosine]: CHEBI:71234; formula C18H36NO4R, charge 0; SMILES *C(=O)N[C@@H](CO)[C@H](O)[C@H](O)CCCCCCCCCCC(C)C
- H2O [water]: CHEBI:15377; formula H2O, charge 0; SMILES O
- 2 x Fe(III)-[cytochrome b5]: GENERIC:10439; reactive part Fe(3+) (CHEBI:29034)
Reaction SMILES (left to right): *C(=O)N[C@@H](CO)[C@H](O)CCCCCCCCCCCC(C)C.[Fe+2].[Fe+2].O=O.[H+].[H+]>>*C(=O)N[C@@H](CO)[C@H](O)[C@H](O)CCCCCCCCCCC(C)C.[Fe+3].[Fe+3].[H]O[H]
Status: approved, chemically balanced.
Gene Ontology function: GO:0102772 sphingolipid C4-monooxygenase activity
Specific form of: a dihydroceramide + 2 Fe(II)-[cytochrome b5] + O2 + 2 H(+) = a phytoceramide + 2 Fe(III)-[cytochrome b5] + H2O (RHEA:55808)

Enzymes curated in Swiss-Prot (2 proteins, 1 organisms):
- Caenorhabditis elegans: ttm-5, Putative sphingolipid delta(4)-desaturase/C4-monooxygenase (G5EC63; physiological direction left-to-right; by similarity); F33D4.4, Putative sphingolipid delta(4)-desaturase (O44186; physiological direction left-to-right; by similarity)
